MNXR181668: aldehyde dehydrogenase [NAD(P)+]

Reaction: 2 H(+) (MNXM1) + (5Z,8Z,11Z,14Z,17Z)-eicosapentaenoate (MNXM727959) + NADPH (MNXM738702) = abieta-7,13-dien-18-al (MNXM490943) + NADP(+) (MNXM5) + H2O (WATER)
Mass and charge balanced.
Compounds:
- H(+) (MNXM1; mnx:PROTON), H, charge 1, SMILES [H+]
- (5Z,8Z,11Z,14Z,17Z)-eicosapentaenoate (MNXM727959; chebi:58562), C20H29O2, charge -1, SMILES CC/C=C\C/C=C\C/C=C\C/C=C\C/C=C\CCCC(=O)[O-]
- NADPH (MNXM738702; chebi:57783), C21H26N7O17P3, charge -4, SMILES NC(=O)C1=CN([C@@H]2O[C@H](COP(=O)([O-])OP(=O)([O-])OC[C@H]3O[C@@H](N4C=NC5=C4N=CN=C5N)[C@H](OP(=O)([O-])[O-])[C@@H]3O)[C@@H](O)[C@H]2O)C=CC1
- abieta-7,13-dien-18-al (MNXM490943; chebi:29509), C20H30O, charge 0, SMILES CC(C)C1=CC2=CC[C@@H]3[C@](C)(CCC[C@@]3(C)C=O)[C@H]2CC1
- NADP(+) (MNXM5; chebi:58349), C21H25N7O17P3, charge -3, SMILES NC(=O)C1=CC=C[N+]([C@@H]2O[C@H](COP(=O)([O-])OP(=O)([O-])OC[C@H]3O[C@@H](N4C=NC5=C4N=CN=C5N)[C@H](OP(=O)([O-])[O-])[C@@H]3O)[C@@H](O)[C@H]2O)=C1
- H2O (WATER; mnx:WATER), H2O, charge 0, SMILES [H]O[H]
EC numbers: 1.2.1.5 (aldehyde dehydrogenase [NAD(P)(+)])

The same reaction in each source database:
- ModelSEED rxn36349 (aldehyde dehydrogenase [NAD(P)+]; ALDEHYDE-DEHYDROGENASE-NADORNOP+-RXN.c.metaexp.5Z8Z11Z14Z17Z-EICOSAPENTAENOATE_CPD-8693_NADP_NADPH; ALDH; aldehyde:NAD(P)+ oxidoreductase): H2O + NADP + Abietal = NADPH + 2 H+ + Eicosapentaenoic acid
